A1CF: pathway-derived functional interactions
Reactome functional interaction network. Organism: Homo sapiens.

A1CF is acted on by [catalysis, same complex, shared input] APOBEC1.
A1CF is acted on by [expression control] EP300.